Relations of Homo sapiens HOXD11 in Comparative Toxicogenomics Database, through Pathway Commons
Pathway Commons computed the links between genes from records about chemicals. Many just mean that two genes share a chemical or a treatment in the cited papers.

HOXD11 has its expression controlled by PPARA [PMID 19710929].
HOXD11 is affected by 17beta-hydroxy-5alpha-androstan-3-one [PMID 17254854]; Resveratrol [PMID 23557933]; S-(1,2-dichlorovinyl)-L-cysteine [PMID 35811015]; aflatoxin B1 [PMID 27153756]; amosite asbestos [PMID 29626692]; arsenite(3-) [PMID 23974009]; benzo[a]pyrene [PMID 22316170, 27901495]; cisplatin [PMID 27392435]; crocidolite asbestos [PMID 29626692]; entinostat [PMID 27188386]; exemestane [PMID 17254854]; lipopolysaccharide [PMID 35811015]; naphthoquinone [PMID 23811387]; paracetamol [PMID 26690555]; pirinixic acid [PMID 19710929]; temozolomide [PMID 31758290]; tunicamycin [PMID 29453283].